Pathway figure: Ingenuity Pathway Analysis Network 2 depicting relationship among up-regulation Genes in SL1344 vs SB1117 infection groups at 8 hours
Paper: Eukaryotic signaling pathways targeted by Salmonella effector protein AvrA in intestinal infection in vivo. Xingyin Liu, et al. BMC Microbiol. 2010;10:326-326. PMC3027599, F6
Possible Homo sapiens genes, matched automatically to the figure's text: RHOV, ARHGAP26, RHOB

Caption: Ingenuity Pathway Analysis Network 2 depicting relationship among up-regulation Genes in SL1344 vs SB1117 infection groups at 8 hours. Intensity of the red color indicates the degree of up-regulation. Nodes are displayed using various shapes that represent the functional class of the gene product. Edges are displayed with various labels that describe the nature of relationship between the nodes: ___ represents direct relationship, ----- represents indirect relationship → represents acts on.
